TREM2: innate immunity interactions
Curated in InnateDB. Organism: Homo sapiens.

- TYROBP physically interacts with TREM2 (physical interaction). anti bait coimmunoprecipitation, dendritic cell, hematopoietic cell, PMID 11602640